microRNA: hsa-miR-8068
Species: Homo sapiens
Database: miRTarBase
Content: experimentally tested microRNA to target interactions; genes are those of the organism named

Weak evidence from HITS-CLIP, PMID 19536157 (8):
- FUT1 (fucosyltransferase 1 (H blood group))
- NCR3LG1 (natural killer cell cytotoxicity receptor 3 ligand 1)
- SH3TC2 (SH3 domain and tetratricopeptide repeats 2)
- TNFRSF10B (TNF receptor superfamily member 10b)
- TNS1 (tensin 1)
- TSPAN1 (tetraspanin 1)
- VSNL1 (visinin like 1)
- ZNF503 (zinc finger protein 503)

Weak evidence from HITS-CLIP, PMID 23313552 (5):
- FGF14 (fibroblast growth factor 14)
- INSIG1 (insulin induced gene 1)
- PURB (purine rich element binding protein B)
- TM4SF1 (transmembrane 4 L six family member 1)
- ZNF737 (zinc finger protein 737)

Weak evidence from HITS-CLIP, PMID 23824327 (7):
MARCHF1, SEMA6D, SCO1, IFT56, MYPN, ZNF74, BAG4

Weak evidence from HITS-CLIP, PMID 24906430 (7):
- ADAT2 (adenosine deaminase tRNA specific 2)
- CDH12 (cadherin 12)
- CNTF (ciliary neurotrophic factor)
- HS6ST3 (heparan sulfate 6-O-sulfotransferase 3)
- JAKMIP2 (janus kinase and microtubule interacting protein 2)
- PPP2R1B (protein phosphatase 2 scaffold subunit Abeta)
- UGT2B4 (UDP glucuronosyltransferase family 2 member B4)

Weak evidence from HITS-CLIP, PMID 27418678 (8):
- DPP9 (dipeptidyl peptidase 9)
- PIK3C3 (phosphatidylinositol 3-kinase catalytic subunit type 3)
- SEPTIN6 (septin 6)
- GABRB1 (gamma-aminobutyric acid type A receptor subunit beta1)
- MINAR2 (membrane integral NOTCH2 associated receptor 2)
- LHFPL6 (LHFPL tetraspan subfamily member 6)
- PARD3 (par-3 family cell polarity regulator)
- NEUROD2 (neuronal differentiation 2)

Weak evidence from PAR-CLIP, PMID 20371350 (16):
POGK, EIF1, SLC3A2, KIAA1191, NCAN, DMD, EEF2, ENTR1, CASZ1, JKAMP, RPS14, SEPHS1, SRFBP1, ZBTB18, YWHAE, BRWD3

Weak evidence from PAR-CLIP, PMID 21572407 (15):
ADH4, AMER1, AR, ARL13B, BASP1, ENOX2, HCFC2, KIAA0408, MRFAP1, MYLK3, OPCML, SALL3, SNAP47, VAMP4, ZNF286B

Weak evidence from PAR-CLIP, PMID 22012620 (6):
- FCHO2 (FCH and mu domain containing endocytic adaptor 2)
- JADE1 (jade family PHD finger 1)
- SUMO1 (small ubiquitin like modifier 1)
- PHACTR2 (phosphatase and actin regulator 2)
- AHSA2P (activator of HSP90 ATPase homolog 2, pseudogene)
- MRM3 (mitochondrial rRNA methyltransferase 3)

Weak evidence from PAR-CLIP, PMID 22100165 (5):
- SESN3 (sestrin 3)
- TBX18 (T-box transcription factor 18)
- TMEM9B (TMEM9 domain family member B)
- USP14 (ubiquitin specific peptidase 14)
- YIPF4 (Yip1 domain family member 4)

Weak evidence from PAR-CLIP, PMID 23446348 (7):
- DMAC2L (distal membrane arm assembly component 2 like)
- ELF4 (E74 like ETS transcription factor 4)
- ENPP6 (ectonucleotide pyrophosphatase/phosphodiesterase 6)
- PAX8 (paired box 8)
- PDPK1 (3-phosphoinositide dependent protein kinase 1)
- POT1 (protection of telomeres 1)
- ZNF207 (zinc finger protein 207)

Weak evidence from PAR-CLIP, PMID 23592263 (11):
- TSPAN6 (tetraspanin 6)
- DDX4 (DEAD-box helicase 4)
- NRAS (NRAS proto-oncogene, GTPase)
- G2E3 (G2/M-phase specific E3 ubiquitin protein ligase)
- DNAJC15 (DnaJ heat shock protein family (Hsp40) member C15)
- ITCH (itchy E3 ubiquitin protein ligase)
- RRM2 (ribonucleotide reductase regulatory subunit M2)
- TRPV2 (transient receptor potential cation channel subfamily V member 2)
- SCAMP1 (secretory carrier membrane protein 1)
- TMEM64 (transmembrane protein 64)
- UBN2 (ubinuclein 2)

Weak evidence from PAR-CLIP, PMID 24398324 (2):
CHEK2, GIGYF1

Weak evidence from PAR-CLIP, PMID 26701625 (4):
- ARHGDIA (Rho GDP dissociation inhibitor alpha)
- CCND1 (cyclin D1)
- SPRY4 (sprouty RTK signaling antagonist 4)
- UGCG (UDP-glucose ceramide glucosyltransferase)

Weak evidence from PAR-CLIP, PMID 27292025 (1):
- HNRNPUL1 (heterogeneous nuclear ribonucleoprotein U like 1)
